Apelin13/APJ promotes proliferation of colon carcinoma by activating Notch3 signaling pathway
Apelin13/APJ promotes proliferation of colon carcinoma by activating Notch3 signaling pathway. Tong Chen, et al. Oncotarget. 2017 Nov 24;8(60):101697-101706. PMC5731907, F6

APL13 can be secreted from colon carcinoma cells and act on APJ in an autocrine manner. Along with exogenous APL13, APL13/APJ system upregulates Notch3, allowing exogenous JAG1 to bind to it. Activated JAG1-Notch3 signaling activates Hes and other genes promoting the proliferation of colon carcinoma cells.

Text mining of the figure suggests these Homo sapiens genes: APLNR, HES3, HES4, JAG1, HES5, HES7, NOTCH3, HES6, HES1, HES2
